Organism: Nitratidesulfovibrio vulgaris (strain DP4) (Desulfovibrio vulgaris)

Member: Phosphatidylglycerol--prolipoprotein diacylglyceryl transferase, gene lgt (Dvul_2948), UniProt A1VHP3, EC 2.5.1.145
  L-cysteinyl-[prolipoprotein] + a 1,2-diacyl-sn-glycero-3-phospho-(1'-sn-glycerol) = an S-1,2-diacyl-sn-glyceryl-L-cysteinyl-[prolipoprotein] + sn-glycerol 1-phosphate + H(+) [RHEA:56712]
  Location: Cell inner membrane; Multi-pass membrane protein
  Function: Catalyzes the transfer of the diacylglyceryl group from phosphatidylglycerol to the sulfhydryl group of the N-terminal cysteine of a prolipoprotein, the first step in the formation of mature lipoproteins.
  Evidence for the pathway: by sequence model

Pathway: lipoprotein biosynthesis (diacylglyceryl transfer) (protein modification) in Nitratidesulfovibrio vulgaris (strain DP4) (Desulfovibrio vulgaris).
